MNXR175014: xenobiotic-transporting ATPase

Reaction: H(+) (MNXM1) [side 1] + ADP (MNXM40333) [side 1] + streptothricin F acid (MNXM5301) [side 2] + phosphate (MNXM9) [side 1] = ATP (MNXM3) [side 1] + streptothricin F acid (MNXM5301) [side 1] + H2O (WATER) [side 1]
Mass and charge balanced. Transport between compartments.
EC numbers: 3.6.3.44 (Transferred entry: 7.6.2.2)

The same reaction in each source database:
- ModelSEED rxn18711 (xenobiotic-transporting ATPase; 3.6.3.44-RXN.ce.metaexp.CPD-12719_CPD-12719; ATP phosphohydrolase (steroid-exporting); ATP phosphohydrolase (xenobiotic-exporting); MDR protein; P-glycoprotein; PDR protein; multidrug-resistance protein; pleiotropic-drug-resistance protein; steroid-transporting ATPase): H2O [inside] + ATP [inside] + streptothricin F acid [inside] = ADP [inside] + Phosphate [inside] + H+ [inside] + streptothricin F acid [outside]
